Organism: Homo sapiens
Source: DisGeNet, disease

Members (16):
1. ALX4, BBS9, BMP2, EFNB1, ERF, EZH2, FGFR1, FGFR2, FREM1, IFT122, NELL1, SMAD6, TCF12, TWIST1, WDR35, ZIC1

Category: Synostotic Posterior Plagiocephaly